# PR:P31749

Organism: Homo sapiens
Source: iPTMnet

Substrates (phosphorylation sites) (1):
- FOXO1 (forkhead box O1): S256 (PRO); S319 (PRO); T24 (PRO); PMID 10358075
